Organism: Methanocaldococcus jannaschii (strain ATCC 43067 / DSM 2661 / JAL-1 / JCM 10045 / NBRC 100440) (Methanococcus jannaschii)

Sub-pathway: L-serine from 3-phospho-D-glycerate
Step 1 of 3: D-3-phosphoglycerate dehydrogenase, gene serA (MJ1018), UniProt Q58424, EC 1.1.1.95
  (2R)-3-phosphoglycerate + NAD(+) = 3-phosphooxypyruvate + NADH + H(+) [RHEA:12641]
Step 3 of 3: Phosphoserine phosphatase, gene MJ1594, UniProt Q58989, EC 3.1.3.3
  O-phospho-L-serine + H2O = L-serine + phosphate [RHEA:21208] PMID:11438683, PMID:12051918
  O-phospho-D-serine + H2O = D-serine + phosphate [RHEA:24873] PMID:11438683, PMID:12051918
  Cofactors: Mg(2+)

Pathway: L-serine biosynthesis (amino-acid biosynthesis) in Methanocaldococcus jannaschii (strain ATCC 43067 / DSM 2661 / JAL-1 / JCM 10045 / NBRC 100440) (Methanococcus jannaschii).
